Figure illustrates interactions between certain gut microbiota and immune cells
Gut microbiota in the pathogenesis and treatment of inflammatory bowel disease: a critical review of mechanisms and therapeutic advances. Yixuan Li, et al. Front Med (Lausanne). 2026 Feb 24;13(NA). PMC12971398, F1

The figure illustrates interactions between certain gut microbiota and immune cells. B. uniformis inhibits IL-17 signaling pathway activity and Th17 cell differentiation. C. butyricum diminishes pro-inflammatory cytokines by downregulating NF-κB signaling pathway. A. muciniphila secretes AmTARS, which triggers M2 macrophage polarization and orchestrates the production of IL-10. Campylobacter concisus produces indole-containing metabolites which induce the release of pro-inflammatory cytokines IL-1β, IL-6, IL-8, and MCP-1. The development of ILC1s is dependent on commensal microorganisms. ILC3s express Ffar2, a microbial metabolite-sensing receptor whose agonism promotes ILC3 expansion and function. Butyrate suppresses neutrophil-associated immune responses. C. difficile promotes neutrophil recruitment. F. nucleatum induces neutrophil chemotaxis, which depends on IEC-derived IL-8 secretion and mediated by the TLR2/ERK signaling pathway
